MNXR108331: 5alpha-ergosta-7,22-diene-3beta,5-diol 5,6-hydro-lyase

Reaction: 5alpha-ergosta-7,22-diene-3beta,5-diol (MNXM4405) = ergosterol (MNXM741449) + H2O (WATER)
Mass and charge balanced.
Compounds:
- 5alpha-ergosta-7,22-diene-3beta,5-diol (MNXM4405; chebi:17938), C28H46O2, charge 0, SMILES CC(C)[C@@H](C)/C=C/[C@@H](C)[C@H]1CC[C@H]2C3=CC[C@@]4(O)C[C@@H](O)CC[C@]4(C)[C@H]3CC[C@]12C
- ergosterol (MNXM741449; chebi:16933), C28H44O, charge 0, SMILES CC(C)[C@@H](C)/C=C/[C@@H](C)[C@H]1CC[C@H]2C3=CC=C4C[C@@H](O)CC[C@]4(C)[C@H]3CC[C@]12C
- H2O (WATER; mnx:WATER), H2O, charge 0, SMILES [H]O[H]
EC numbers: 4.2.1.62 (5alpha-hydroxysteroid dehydratase)

The same reaction in each source database:
- KEGG R03675 (5alpha-ergosta-7,22-diene-3beta,5-diol 5,6-hydro-lyase): 5alpha-Ergosta-7,22-diene-3beta,5-diol <=> Ergosterol + H2O
- MetaCyc 5-ALPHA-HYDROXYSTEROID-DEHYDRATASE-RXN: 5-alpha-ergosta-7, 22-diene-3-beta,5-diol => H2O + ergosterol
- Rhea 22064: 5alpha-ergosta-7,22-diene-3beta,5-diol = ergosterol + H2O
- ModelSEED rxn02612 (5alpha-Ergosta-7,22-diene-3beta,5-diol 5,6-hydro-lyase; 5alpha-ergosta-7,22-diene-3beta,5-diol 5,6-hydro-lyase; 5alpha-ergosta-7,22-diene-3beta,5-diol 5,6-hydro-lyase (ergosterol-forming); 5alpha-hydroxysteroid dehydratase; R03675): 5alpha-Ergosta-7,22-diene-3beta,5-diol = H2O + Ergosterol
